Caption: Hit reads of genes involved in the hydrogenotrophic (red line), acetoclastic (blue line), and methylotrophic (green line) methanogenesis pathways during solid waste decomposition (A). (B) The hit reads of relevant genes. (C) The relative abundance of the core mcrG gene. The methanogenesis pathway figure () was modified based on . FdhA, glutathione-independent formaldehyde dehydrogenase; EchA, hydrogenase subunit A; FmdE, formylmethanofuran dehydrogenase subunit E; FTR, formylmethanofuran-tetrahydromethanopterin N-formyltransferase; MCH, methenyltetrahydromethanopterin cyclohydrolase; MTD, methylenetetrahydromethanopterin dehydrogenase; MER, coenzyme F420-dependent N5, N10-methenyltetrahydroethanopterin reductase; MtrA, tetrahydromethanopterin S-methyltransferase; MtaA, [methyl-Co(III) methanol-specific corrinoid protein]: coenzyme M methyltransferase; McrG, methyl-coenzyme M reductase gamma subunit; AckA, acetate kinase; ACSS, acetyl-CoA synthetase; PTA, phosphate acetyltransferase; HdrA, heterodisulfide reductase subunit; CdhC, acetyl-CoA decarbonylase/synthase complex subunit beta.
Paper: Methanogen Community Dynamics and Methanogenic Function Response to Solid Waste Decomposition. Shu Yang, et al. Front Microbiol. 2021;12:743827. PMC8542853, F6
Pathway figure: Methanogen Community Dynamics and Methanogenic Function Response to Solid Waste Decomposition
